1-naphthol
Type: chemical
Organism: Homo sapiens
Identifier: CHEBI:10319

Targets:
- 1-naphthol (chemical) down-regulates the activity of UGT1A1 by chemical inhibition. PMID 21030469